hexaprenyl diphosphate synthase / macrophomene synthase
KEGG ortholog K27607
EC: 2.5.1.158, 4.2.3.221
